Organism: Mus musculus

Ligands in cell-cell communication lists:
Jmjd6 (Bifunctional arginine demethylase and lysyl-hydroxylase JMJD6): listed by Baccin 2020, OmniPath ligrecextra; most lists have ligand and receptor the other way round; membrane ligand; curators' verdict: irrelevant; PMID 10811223
Scarb1 (Scavenger receptor class B member 1): listed by Baccin 2020, OmniPath ligrecextra; most lists have ligand and receptor the other way round; membrane ligand; curators' verdict: irrelevant; PMID 8999945, 12016218

Receptor: Ptdss1
Protein name: Phosphatidylserine synthase 1